3,4-Dihydroxy-L-phenylalanine
KEGG compound C00355
Also called: L-Dopa; 3-Hydroxy-L-tyrosine; L-beta-(3,4-Dihydroxyphenyl)alanine; Levodopa; Dihydroxy-L-phenylalanine

Properties
  Formula: C9H11NO4
  Exact mass: 197.0688
  Mol weight: 197.19

Reactions
  Oxygen + 2 L-Tyrosine <=> 2 3,4-Dihydroxy-L-phenylalanine (R00031, EC 1.10.3.1, 1.14.18.1)
  Oxygen + 2 3,4-Dihydroxy-L-phenylalanine <=> 2 Dopaquinone + 2 H2O (R00045, EC 1.10.3.1, 1.14.18.1)
  L-Tyrosine + Oxygen <=> 3,4-Dihydroxy-L-phenylalanine + H2O (R00731, EC 1.14.18.1)
  Tetrahydrobiopterin + L-Tyrosine + Oxygen <=> 3,4-Dihydroxy-L-phenylalanine + Dihydrobiopterin + H2O (R01815, EC 1.14.16.2)
  3,4-Dihydroxy-L-phenylalanine + Oxygen <=> 4-(L-Alanin-3-yl)-2-hydroxy-cis,cis-muconate 6-semialdehyde (R02075, EC 1.13.11.29)
  3,4-Dihydroxy-L-phenylalanine + Oxygen <=> 5-(L-Alanin-3-yl)-2-hydroxy-cis,cis-muconate 6-semialdehyde (R02076, EC 1.13.11.30)
  3,4-Dihydroxy-L-phenylalanine + 2-Oxoglutarate <=> 3-(3,4-Dihydroxyphenyl)pyruvate + L-Glutamate (R02077, EC 2.6.1.49)
  3,4-Dihydroxy-L-phenylalanine + L-Tyrosine + Oxygen <=> Dopaquinone + 3,4-Dihydroxy-L-phenylalanine + H2O (R02078, EC 1.10.3.1, 1.14.18.1)
  3,4-Dihydroxy-L-phenylalanine <=> Dopamine + CO2 (R02080, EC 4.1.1.25, 4.1.1.28)
  L-Dopachrome + 3,4-Dihydroxy-L-phenylalanine <=> 2-Carboxy-2,3-dihydro-5,6-dihydroxyindole + Dopaquinone (R03672)
  L-Tyrosine + Tetrahydrobiopterin + Oxygen <=> 3,4-Dihydroxy-L-phenylalanine + 4a-Hydroxytetrahydrobiopterin (R07212, EC 1.14.16.2)
  3,4-Dihydroxy-L-phenylalanine <=> (-)-Salsolinol (R08443)
  3,4-Dihydroxy-L-phenylalanine + Betalamic acid <=> Dopaxanthin + H2O (R08827)
  3,4-Dihydroxy-L-phenylalanine + Oxygen <=> 4,5-seco-Dopa (R08836, EC 1.13.11.-)
  3,4-Dihydroxy-L-phenylalanine + NADH + H+ <=> 3,4-Dihydroxyphenylpropanoate + NAD+ + Ammonia (R08846, EC 4.3.1.22)
  2 3,4-Dihydroxy-L-phenylalanine + Oxygen <=> 2 3-(3,4-Dihydroxyphenyl)pyruvate + 2 Ammonia (R08920, EC 1.13.12.15)
  3,4-Dihydroxy-L-phenylalanine + Oxygen + H2O <=> 3,4-Dihydroxyphenylacetaldehyde + CO2 + Ammonia + Hydrogen peroxide (R11916, EC 4.1.1.107)
  L-Tyrosine + Tetrahydropteridine + Oxygen <=> 3,4-Dihydroxy-L-phenylalanine + 4a-Hydroxy-5,6,7,8-tetrahydropteridine (R12541, EC 1.14.16.2)
  L-Tyrosine + Hydrogen peroxide <=> 3,4-Dihydroxy-L-phenylalanine + H2O (R12611, EC 1.11.2.6)
  L-Tyrosine + NADPH + Oxygen + H+ <=> 3,4-Dihydroxy-L-phenylalanine + NADP+ + H2O (R13031, EC 1.14.-.-)
  3,4-Dihydroxy-L-phenylalanine + NADPH + Oxygen + H+ <=> 2-Carboxy-2,3-dihydro-5,6-dihydroxyindole + NADP+ + 2 H2O (R13032, EC 1.14.-.-)

Pathways
  Tyrosine metabolism (map00350)
  Isoquinoline alkaloid biosynthesis (map00950)
  Betalain biosynthesis (map00965)
  Biosynthesis of plant secondary metabolites (map01060)
  Biosynthesis of alkaloids derived from shikimate pathway (map01063)
  Metabolic pathways (map01100)
  Biosynthesis of secondary metabolites (map01110)
  Dopaminergic synapse (map04728)
  Prolactin signaling pathway (map04917)
  Parkinson disease (map05012)
  Cocaine addiction (map05030)
  Amphetamine addiction (map05031)
  Alcoholism (map05034)

Modules
  Catecholamine biosynthesis, tyrosine => dopamine => noradrenaline => adrenaline (M00042)
  Betacyanin biosynthesis, L-tyrosine => amaranthin (M00961)

Networks
  Dopamine and serotonin metabolism (nt06028)
  Parkinson disease (nt06463)
  Neuroactive ligand signaling (nt06544)

Classification
  Compounds with biological roles > Peptides > Amino acids > Other amino acids
  Compounds with biological roles > Hormones and transmitters > Neurotransmitters > Amino acids
  Prodrugs [br08324.html]

Comment
  Same as: D00059

Cross-references
  CAS: 59-92-7
  PubChem: 3648
  KNApSAcK: C00001357
  PDB-CCD: DAH[PDBj]
  NIKKAJI: J9.225H
